EC 3.1.3.78: phosphatidylinositol-4,5-bisphosphate 4-phosphatase (BRENDA)
KEGG pathways: Inositol phosphate metabolism
MetaCyc pathways: 3-phosphoinositide degradation; D-myo-inositol-5-phosphate metabolism; phosphatidylinositol biosynthesis I (bacteria)

Ungewickell, A.; Hugge, C.; Kisseleva, M.; Chang, S.C.; Zou, J.; Feng, Y.; Galyov, E.E.; Wilson, M.; Majerus, P.W. The identification and characterization of two phosphatidylinositol-4,5-bisphosphate 4-phosphatases (2005), Proc. Natl. Acad. Sci. USA, 102, 18854-18859.
Organisms: Homo sapiens
Protein: PIP4P1 (Q86T03), PIP4P2 (Q8N4L2) (PIP4P1 (Q86T03): two isozyme I; PIP4P2 (Q8N4L2): isozyme II)
Natural substrates and products: the enzyme affects epithelial growth factor receptor EGFR degradation upon epithelial growth factor EGF stimulation via phosphatidylinositol-5-phosphate, overview; phosphatidylinositol-4,5-bisphosphate + H2O -> phosphatidylinositol-5-phosphate + phosphate
Localisation: endosome membrane (late); lysosomal membrane (late)
Source tissue: adrenal gland; brain; liver; isozyme II is ubiquitously expressed, comparison of expression patterns of isozymes I and II, overview; salivary gland; spleen; thymus; thyroid gland
Variants: expression of isozyme I siRNA in HeLa cells does not affect phosphatidylinositol-4,5-bisphosphate levels or EGFR degradation; expression of isozyme II siRNA in HeLa cells does not affect phosphatidylinositol-4,5-bisphosphate levels or EGFR degradation
Cloning: type I isozyme, DNA and amino acid sequence determination and analysis, transient transfection of functional enzyme to HeLa and COS-7 cells leading to increased EGFR degradation via increased phosphatidylinositol-5-phosphate content, functional overexpression of FLAG-tagged enzyme in Spodoptera frugiperda Sf9 cells using the baculovirus infection system, stable inducible expression of labeled isozyme I in HEK293 cells; type II isozyme, DNA and amino acid sequence determination and analysis, transient transfection of functional enzyme to HeLa and COS-7 cells leading to increased EGFR degradation via increased phosphatidylinositol-5-phosphate content, functional overexpression of FLAG-tagged enzyme in Spodoptera frugiperda Sf9 cells using the baculovirus infection system
Purification: FLAG-tagged isozyme I from Sf9 insect cells by anti-FLAG immunoaffinity chromatography; FLAG-tagged isozyme II from Sf9 insect cells by anti-FLAG immunoaffinity chromatography
Names used: phosphatidylinositol-4,5-bisphosphate 4-phosphatase I; phosphatidylinositol-4,5-bisphosphate 4-phosphatase II; type I PtdIns-4,5-P2 4-Ptase; type II PtdIns-4,5-P2 4-Ptase

Mason, D.; Mallo, G.V.; Terebiznik, M.R.; Payrastre, B.; Finlay, B.B.; Brumell, J.H.; Rameh, L.; Grinstein, S. Alteration of epithelial structure and function associated with PtdIns(4,5)P2 degradation by a bacterial phosphatase (2007), J. Gen. Physiol., 129, 267-283.
Organisms: Salmonella enterica
Substrates and products: 1D-myo-inositol 1,2,4,5,6-pentakisphosphate + H2O -> 1D-myo-inositol 1,4,5,6-tetrakisphosphate + phosphate; D-myo-phosphatidylinositol 4,5-bisphosphate -> D-myo-phosphatidylinositol 5-phosphate; evidence is provided that SigD functions as a 4-phosphatase that dephosphorylates D-myo-phosphatidylinositol 4,5-bisphosphate to form D-myo-phosphatidylinositol 5-phosphate
Variants: C462S (no functional or morphological changes in epithelial cells transfected with phosphatase-deficient mutant C462S)
Cloning: by cloning SigD into a mammalian expression vector, it is introduced into intact epithelia cells by microinjection: wild-type SigD induces striking morphological and functional changes that are not mimicked by a phosphatase-deficient SigD mutant C462S
Application: medicine (involvement of phosphatidylinositol 4,5-bisphosphate phosphatase in Salmonella-induced diarrhea is explored)
Names used: SigD

Zou, J.; Marjanovic, J.; Kisseleva, M.V.; Wilson, M.; Majerus, P.W. Type I phosphatidylinositol-4,5-bisphosphate 4-phosphatase regulates stress-induced apoptosis (2007), Proc. Natl. Acad. Sci. USA, 104, 16834-16839.
Organisms: Homo sapiens
Substrates and products: phosphatidylinositol-4,5-bisphosphate + H2O -> phosphatidylinositol-5-phosphate + phosphate
Activators (+): etoposide (significantly increases type I 4-phosphatase in the nuclear fraction, in both the endogenous and overexpression system)
Inhibitors (-): PIPKIIbeta (inhibits p53 acetylation and cell death); RNAi (siRNA of type I 4-phosphatase reduces type I 4-phosphatase levels, which is followed by a dramatic decrease in p53 levels in response to the genotoxic agent etoposide. siRNA of type II 4-phosphatase does not reduce p53 expression)
Localisation: nucleus (when HeLa cells are treated with etoposide or doxorubicin, type I 4-phosphatase translocates to the nucleus and nuclear levels of phosphatidylinositol 5-phosphate increase)
Cloning: stably transfected HEK-293 TRex cells in a tetracycline-inducible vector expressing type I and II 4-phosphatase
Application: medicine (type I 4-phosphatase regulates nuclear phosphatidylinositol 5-phosphate levels, which in turn mediate p53-dependent apoptosis through interaction with inhibitor of growth protein-2 in response to genotoxic stress)
Names used: type I 4-phosphatase; type I phosphatidylinositol-4,5-bisphosphate 4-phosphatase; type II 4-phosphatase

Aleman, A.; Rodriguez-Escudero, I.; Mallo, G.V.; Cid, V.J.; Molina, M.; Rotger, R. The amino-terminal non-catalytic region of Salmonella typhimurium SigD affects actin organization in yeast and mammalian cells (2005), Cell. Microbiol., 7, 1432-1446.
Organisms: Salmonella enterica subsp. enterica serovar Typhimurium
Natural substrates and products: phosphatidylinositol 4,5-bisphosphate + H2O -> phosphatidylinositol 5-monophosphate + phosphate
Substrates and products: phosphatidylinositol 3,4,5-trisphosphate + H2O -> phosphatidylinositol 3,5-bisphosphate + phosphate
Specific activity: 0.0000003 µmol/min/mg (approx., C462A mutant, expressed in Escherichia coli DH5alpha, GST-tagged, malachite-green phosphatase assay (phosphatidylinositol 3,4,5-trisphosphate)); 0.0000005 µmol/min/mg (approx., R468A mutant, expressed in Escherichia coli DH5alpha, GST-tagged, malachite-green phosphatase assay (phosphatidylinositol 3,4,5-trisphosphate)); 0.0000007 µmol/min/mg (approx., GST, expressed in Escherichia coli DH5alpha, GST-tagged, malachite-green phosphatase assay (phosphatidylinositol 3,4,5-trisphosphate)); 0.0000011 µmol/min/mg (approx., DELTA1-351 mutant, expressed in Escherichia coli DH5alpha, GST-tagged, malachite-green phosphatase assay (phosphatidylinositol 3,4,5-trisphosphate)); 0.0000015 µmol/min/mg (approx., DELTA352-563 mutant, expressed in Escherichia coli DH5alpha, GST-tagged, malachite-green phosphatase assay (phosphatidylinositol 3,4,5-trisphosphate)); 0.0000032 µmol/min/mg (approx., DELTA118-142 mutant, expressed in Escherichia coli DH5alpha, GST-tagged, malachite-green phosphatase assay (phosphatidylinositol 3,4,5-trisphosphate)); 0.0000063 µmol/min/mg (approx., SigD, expressed in Escherichia coli DH5alpha, GST-tagged, malachite-green phosphatase assay (phosphatidylinositol 3,4,5-trisphosphate))
Variants: C462A (recombinant protein); DELTA1-135-DELTA118-142 (recombinant protein, Saccharomyces cerevisiae: no effect in Saccharomyces cerevisiae, HeLa: no effect (Green Fluorescent Protein linked) in HeLa); DELTA1-165 (recombinant protein, Saccharomyces cerevisiae: strong impact on actin filaments and budding, HeLa (Green Fluorescent Protein linked): loss of adherence and strong impact on actin filaments); DELTA1-351 (recombinant protein, Saccharomyces cerevisiae: strong impact on actin filaments and budding, HeLa (Green Fluorescent Protein linked): loss of adherence and strong impact on actin filaments); DELTA118-142 (recombinant protein, Saccharomyces cerevisiae: strong impact on actin filaments and budding, residues 118142 crucial for toxicity of SigD in the yeast cells, affecting both phosphatase activity and actin depolarization events, no effect (Green Fluorescent Protein linked) in HeLa); DELTA352-563 (recombinant protein, no effect in Saccharomyces cerevisiae, no effect in HeLa (Green Fluorescent Protein linked)); R468A (recombinant protein, Saccharomyces cerevisiae: strong impact on actin filaments and budding, HeLa (Green Fluorescent Protein linked): loss of adherence and strong impact on actin filaments)
Cloning: (PCR) amplification from the SigD open reading frame from S. enterica ser. typhimurium C53 genomic DNA. 2 types plasmids: first type based on the pEG-KG vector to express GST fusion proteins in yeast, second type based on pGEX-KG for expression of GST-fused proteins in bacteria. transformation of Escherichia coli DH5alpha cells (used for molceularbiological methods and expression). Transformation of Saccharomyces cerevisiae YPH499 (used for SigD functional analyzes as a model organism). transfection of human epithelial cell line HeLa (ATCC CCL2). yeast: endogenous SigD expression results in severe growth inhibition, allele mutant in catalytic site or deletion of whole C-terminal phosphatase domain inhibit growth by loss of actin polarization and precluding the budding process. HeLa: expression of same sigD alleles causes loss of ability of depleting phosphatidylinositol 4,5-bisphosphate from the plasma membrane, actin fibres still disappear and lose their adherence. region of 25 amino acids localized (residues 118142) essentially required for the effect of SigD on actin in HeLa cells. SigD exerts a toxic effect linked to its N-terminal region and independent of its phosphatase activity
Names used: phosphoinositide phosphatase; SigD

Niebuhr, K.; Giuriato, S.; Pedron, T.; Philpott, D.J.; Gaits, F.; Sable, J.; Sheetz, M.P.; Parsot, C.; Sansonetti, P.J.; Payrastre, B. Conversion of PtdIns(4,5)P(2) into PtdIns(5)P by the S.flexneri effector IpgD reorganizes host cell morphology (2002), EMBO J., 21, 5069-5078.
Organisms: Shigella flexneri
Protein: ipgD (Q07566)
Natural substrates and products: phosphatidylinositol 4,5-bisphosphate + H2O -> phosphatidylinositol 5-phosphate + phosphate
Substrates and products: inositol 1,3,4,5-tetrakisphosphate + H2O -> inositol 1,3,5-trisphosphate + phosphate; inositol 1,4,5-trisphosphate + H2O -> inositol 1,5-bisphosphate + phosphate; phosphatidylinositol 3,4,5-trisphosphate + H2O -> phosphatidylinositol 3,5-bisphosphate + phosphate; phosphatidylinositol 3,4-bisphosphate + H2O -> phosphatidylinositol 3-phosphate + phosphate; phosphatidylinositol 3-phosphate + H2O -> phosphatidylinositol + phosphate; phosphatidylinositol 4-phosphate + H2O -> phosphatidylinositol + phosphate
Specific activity: not detectable, 1 microM inositol 1,3,4,5-tetrakisphosphate and 1500 counts per minute of [3H]inositol 1,3,4,5-tetrakisphosphate, recombinant GST-IpgD expressed with chaperone IpgE (1-3 microg), reaction 37°C for 10 min in a 50 microl final volume containing 50 mM HEPES pH 7.4, 0.1% bovine serum albumin, 2 mM MgCl2, and 0.033% beta-mercaptoethanol; 0.0003 µmol/min/mg (10 microM concentration of inositol 1,4,5-trisphosphate and 1500 counts per minute of [3H]inositol 1,4,5-trisphosphate, recombinant GST-IpgD expressed with chaperone IpgE (1-3 microg), reaction 37°C for 10 min in a 50 microl final volume containing 50 mM HEPES pH 7.4, 0.1% bovine serum albumin, 2 mM MgCl2, and 0.033% b-mercaptoethanol, similar results when expressed without IpgE); 0.0058 µmol/min/mg (50 microl of recombinant GST-IpgD expressed with chaperone IpgE (1-3 microg) in 50 mM Tris pH 7.5 containing 50 mM glutathione and 100 mM NaCl , 37°C, 15 min, reaction mixture contained 10 microM [32P] phosphatidylinositol 3-phosphate and 20 microM phosphatidylserine, similar results when expressed without IpgE); 0.01 µmol/min/mg (50 microl of recombinant GST-IpgD expressed with chaperone IpgE (1-3 microg) in 50 mM Tris pH 7.5 containing 50 mM glutathione and 100 mM NaCl , 37°C, 15 min, reaction mixture contained 10 microM [32P] phosphatidylinositol 4-phosphate and 20 microM phosphatidylserine, similar results when expressed without IpgE); 0.0253 µmol/min/mg (50 microl of recombinant GST-IpgD expressed with chaperone IpgE (1-3 microg) in 50 mM Tris pH 7.5 containing 50 mM glutathione and 100 mM NaCl, 37°C, 15 min, reaction mixture contained 10 microM [32P] phosphatidylinositol 3,4-bisphosphate and 20 microM phosphatidylserine, similar results when expressed without IpgE); 0.0321 µmol/min/mg (50 microl of recombinant GST-IpgD expressed with chaperone IpgE (1-3 microg) in 50 mM Tris pH 7.5 containing 50 mM glutathione and 100 mM NaCl, 37°C, 15 min, reaction mixture contained 10 microM [32P] phosphatidylinositol 3,4,5-trisphosphate and 20 microM phosphatidylserine, similar results when expressed without IpgE); 0.061 µmol/min/mg (50 microl of recombinant GST-IpgD expressed with chaperone IpgE (1-3 microg) in 50 mM Tris pH 7.5 containing 50 mM glutathione and 100 mM NaCl , 37°C, 15 min, reaction mixture contained 10 microM [32P] phosphatidylinositol 4,5-bisphosphate and 20 microM phosphatidylserine, similar results when expressed without IpgE)
Variants: C438S (site-directed mutagenesis)
Cloning: infection assay: isotopic equilibrium of Shigella flexneri either wild-type strain M90T, ipgD mutant or the non-invasive strain BS176 (each expressing the AfaE adhesion). Green Fluorescent Protein-tagged IpgD recombinant protein (2 types: wild-type and C438S) cloned in pKN16, transfection of semi-confluent HeLa cells or NIH-3T3 cells. IpgD hydrolyses phosphatidylinositol 4,5-bisphosphate during infection of epithelial cells by Shigella flexneri (analysis of phospholipid content of cells labelled with 32P), phosphatidylinositol 5-phosphate is the product of IpgD-dependent phosphatidylinositol 4,5-bisphosphate degradation in Shigella flexneri infected cells (HPLC, mass assay, immunofluorescence), cellular phosphatidylinositol 4,5-bisphosphate is the only phosphoinositide hydrolysed in vivo, IpgD causes membrane blebbing and cell rounding when expressed in HeLa cells (transiently expressed myc-tagged IpgD in HeLa cells, SDS-PAGE, antibodies against tag or protein), IpgD decreases cytoskeletal-membrane adhesion when expressed in NIH-3T3 cells (optical tweezers)
Names used: IpgD

Terebiznik, M.R.; Vieira, O.V.; Marcus, S.L.; Slade, A.; Yip, C.M.; Trimble, W.S.; Meyer, T.; Finlay, B.B.; Grinstein, S. Elimination of host cell PtdIns(4,5)P(2) by bacterial SigD promotes membrane fission during invasion by Salmonella (2002), Nat. Cell Biol., 4, 766-773.
Organisms: Salmonella enterica subsp. enterica serovar Typhimurium
Protein: sopB (O30916)
Natural substrates and products: phosphatidylinositol 3,4,5-trisphosphate + H2O -> phosphatidylinositol 3,5-bisphosphate + phosphate
Variants: C462S (does not restore the ability of Salmonella to eliminate phosphatidylinositol 4,5-bisphosphate in SigD-deficient bacteria); K527A (restores the ability of Salmonella to eliminate phosphatidylinositol 4,5-bisphosphate in SigD-deficient bacteria); K530A (restores the ability of Salmonella to eliminate phosphatidylinositol 4,5-bisphosphate in SigD-deficient bacteria)
Cloning: Salmonella typhimurium SL1344 wild-type and deltaSigD mutant lacking SigD. Transfection of COS-7 and HeLa cells with SigD in mammalian expression vectors. Visualization of phosphatidylinositol 4,5-bisphosphate during Salmonella infection. Fusion protein of PH domain of phospholipase Cdelta and GFP (PLCdelta-PH-GFP) during invasion of HeLA cells by Salmonella (confocal fluorescence microscopy): phosphatidylinositol 4,5-bisphosphate is abundant near the tip but disappears from the basal regions. Role of SigD in phosphatidylinositol 4,5-bisphosphate elimination: focal disappearance of phosphatidylinositol 4,5-bisphosphate observed during invasion (wild-type) is diminished and delayed in the deltaSigD mutant (confocal fluorescence microscopy). SigD alters memebrane elasticity (atomic force microscopy, SigD transfected HeLa cells) and induces vacuole formation. SigD promotes membrane fission during invasion (SigD transfected HeLa cells)
Names used: SigD

Guittard, G.; Mortier, E.; Tronchere, H.; Firaguay, G.; Gerard, A.; Zimmermann, P.; Payrastre, B.; Nunes, J.A. Evidence for a positive role of PtdIns5P in T-cell signal transduction pathways (2010), FEBS Lett., 584, 2455-2460.
Organisms: Homo sapiens
Function: phosphatidylinositol 5-phosphate may play a sensor function in setting the threshold of T-cell activation and contributing to maintain T-cell homeostasis; physiological function (PtdIns(4,5)P2 4-phosphatase expression induces Src kinase and Akt, but not ERK activation and enhances interleukin II promoter activity in T-cells. Expression of a PtdIns5P interacting domain, PH-Dok-5, blocks IpgD-induced T-cell activation and selective signaling molecules downstream of TCR triggering, evaluation, overview)
Source tissue: HUT-78 cell; T-lymphocyte
Names used: IpgD; PtdIns(4,5)P2 4-phosphatase